Complex: HYAL2-SMAD4-WWOX complex
Species: Homo sapiens
Database: CORUM
Description: In a non-canonical signaling, TGF-beta binds membrane hyaluronidase Hyal-2 for recruiting tumor suppressors WWOX and SMAD4, and the resulting HYAL2-SMAD4-WWOX complex is accumulated in the nucleus to enhance SMAD-promoter dependent transcriptional activity.
Functions: nucleus; cell death; positive regulation of DNA-templated transcription
Cell line: U937 cells
Purification: two hybrid; coimmunoprecipitation
Reference: PMID 27845895

Subunits (3):
- WWOX (WW domain containing oxidoreductase): WW domain-containing oxidoreductase
- HYAL2 (hyaluronidase 2): Hyaluronidase-2
- SMAD4 (SMAD family member 4): Mothers against decapentaplegic homolog 4
